Organism: Escherichia coli O1:K1 / APEC

Sub-pathway: L-seryl-tRNA(Sec) from L-serine and tRNA(Sec)
Step 1 of 1: Serine--tRNA ligase, gene serS (Ecok1_07820), UniProt A1A9D6, EC 6.1.1.11
  tRNA(Ser) + L-serine + ATP = L-seryl-tRNA(Ser) + AMP + diphosphate + H(+) [RHEA:12292]
  tRNA(Sec) + L-serine + ATP = L-seryl-tRNA(Sec) + AMP + diphosphate + H(+) [RHEA:42580]
  Location: Cytoplasm
  Evidence for the pathway: by sequence model

Sub-pathway: selenocysteinyl-tRNA(Sec) from L-seryl-tRNA(Sec) (bacterial route)
Step 1 of 1: L-seryl-tRNA(Sec) selenium transferase, gene selA (Ecok1_35760), UniProt A1AHD0, EC 2.9.1.1
  L-seryl-tRNA(Sec) + selenophosphate + H(+) = L-selenocysteinyl-tRNA(Sec) + phosphate [RHEA:22728]
  Cofactors: pyridoxal 5'-phosphate
  Location: Cytoplasm
  Function: Converts seryl-tRNA(Sec) to selenocysteinyl-tRNA(Sec) required for selenoprotein biosynthesis.
  Evidence for the pathway: by sequence model

Pathway: selenocysteinyl-tRNA(Sec) biosynthesis (aminoacyl-trna biosynthesis) in Escherichia coli O1:K1 / APEC.
